Relations of Homo sapiens APOBEC3G in Comparative Toxicogenomics Database, through Pathway Commons
This database curates links between chemicals and genes. Its gene-to-gene pairs are inferred by rule, often only because both genes are linked to the same chemical, so the cited papers may not show a direct effect.

APOBEC3G has its expression controlled by INS [PMID 28628672].
APOBEC3G is affected by (-)-demecolcine [PMID 23649840]; 17beta-estradiol [PMID 19139166]; 2,3,7,8-tetrachlorodibenzodioxine [PMID 20106945, 21632981]; 3-isobutyl-1-methyl-7H-xanthine [PMID 28628672]; 5-azacytidine [PMID 19194470]; aflatoxin B1 [PMID 20106945, 21632981, 22100608]; all-trans-retinoic acid [PMID 33167477]; benzo[a]pyrene [PMID 27901495, 32234424]; bisphenol A [PMID 28628672, 31601247]; bortezomib [PMID 20977926]; cadmium atom [PMID 35301059]; cyclosporin A [PMID 25562108, 27989131]; dexamethasone [PMID 28628672]; diuron [PMID 35967413]; ethyl methanesulfonate [PMID 23649840]; formaldehyde [PMID 23649840]; indometacin [PMID 28628672]; isoflavones [PMID 16365062]; methyl methanesulfonate [PMID 23649840]; methylmercury chloride [PMID 23179753]; nickel atom [PMID 23195993, 25583101]; nickel sulfate [PMID 22714537]; ozone [PMID 35430440]; paracetamol [PMID 29067470]; quercetin [PMID 21632981].
APOBEC3G is affected by sodium arsenite [PMID 22714537]; trichostatin A [PMID 24935251]; valproic acid [PMID 24935251, 25979313, 29154799].